Ortholog: phosphatidylinositol 3-kinase
KEGG ortholog K00914
Symbol: PIK3C3, VPS34
EC: 2.7.1.137

Reactions catalysed:
  ATP + 1-Phosphatidyl-D-myo-inositol <=> ADP + 1-Phosphatidyl-1D-myo-inositol 3-phosphate (R03362)

Pathways:
  Inositol phosphate metabolism (map00562)
  Metabolic pathways (map01100)
  Phosphatidylinositol signaling system (map04070)
  Autophagy - other (map04136)
  Autophagy - yeast (map04138)
  Autophagy - animal (map04140)
  Phagosome (map04145)
  Apelin signaling pathway (map04371)
  Alzheimer disease (map05010)
  Amyotrophic lateral sclerosis (map05014)
  Huntington disease (map05016)
  Spinocerebellar ataxia (map05017)
  Pathways of neurodegeneration - multiple diseases (map05022)
  Shigellosis (map05131)
  Salmonella infection (map05132)
  Tuberculosis (map05152)
  Kaposi sarcoma-associated herpesvirus infection (map05167)

Functional classification:
  KEGG Orthology (KO) > Brite Hierarchies > Protein families: genetic information processing > Membrane trafficking
  Enzymes > 2. Transferases > 2.7  Transferring phosphorus-containing groups > 2.7.1  Phosphotransferases with an alcohol group as acceptor > 2.7.1.137  phosphatidylinositol 3-kinase
  Membrane trafficking > Endocytosis > Macropinocytosis > Kinases
  Membrane trafficking > Endocytosis > Rab GTPases and associated proteins > Rab associated proteins
  Membrane trafficking > Endosome - Lysosome transport > Rab GTPases and associated proteins > Rab associated proteins
  Membrane trafficking > Autophagy > Autophagosome formation proteins > PI3K complex

Genes in model organisms:
  Homo sapiens (human): PIK3C3
  Mus musculus (house mouse): Pik3c3
  Drosophila melanogaster (fruit fly): Pi3K59F
  Caenorhabditis elegans (nematode): vps-34
  Saccharomyces cerevisiae (budding yeast): VPS34
  Arabidopsis thaliana (thale cress): VPS34
  Rattus norvegicus (rat): Pik3c3
  Danio rerio (zebrafish): pik3c3
  Schizosaccharomyces pombe (fission yeast): pik3
  Oryza sativa japonica (Japanese rice): 4337982, 4345232

Cross-references:
  COG: COG5032
  GO: 0016303

References:
  Volinia S et al. A human phosphatidylinositol 3-kinase complex related to the yeast Vps34p-Vps15p protein sorting system. EMBO J 14:3339-48 (1995) PMID:7628435
